Candidate Homo sapiens genes, from OCR of the figure and alias matching: MUC7

Caption: Peptidoglycan biosynthetic pathway. The integral membrane protein MraY catalyzes transfer of the phospho-MurNAc-pentapeptide to the membrane soluble C55 bactoprenol-phosphate. The MraY-catalyzed reaction is highlighted in red.
Paper: Chemical Logic and Enzymatic Machinery for Biological Assembly of Peptidyl Nucleoside Antibiotics. Christopher T. Walsh, et al. ACS Chem Biol. ;6(10):1000-1007. PMC3199363, F2
Pathway figure: Peptidoglycan biosynthetic pathway
